Automatic matches of the figure's words to Homo sapiens gene names (unchecked): IGF1, IGF1R, PAX2, ALK, ICE1

Caption: Genes up-regulated and down-regulated by FGF-2 in IGF-I signaling pathway. Genes up-regulated and down-regulated by FGF-2 (Fig. ) were mapped with the IGF-I signaling pathway by Ingenuity Pathway Analysis. The red color showed up-regulated genes and green color showed down-regulated genes
Paper: FGF-2 increases osteogenic and chondrogenic differentiation potentials of human mesenchymal stem cells by inactivation of TGF-β signaling. Tomomi Ito, et al. Cytotechnology. 2008 Jan;56(1):1-7. PMC2151969, F4
Pathway figure: Genes up-regulated and down-regulated by FGF-2 in IGF-I signaling pathway
